Antineoplastic Agents
Homo sapiens, Comparative Toxicogenomics Database, MeSH D000970

Antineoplastic Agents results in decreased expression of protein modified form:
- EGFR, ERBB2, RPS6, RPS6KB1 (PMID 23125191)
- IGF1R (PMID 20652976)

Antineoplastic Agents results in decreased expression of protein:
- DHFR, IGF1R (PMID 20652976)
- EGFR, ERBB2 (PMID 23125191)

Antineoplastic Agents results in decreased phosphorylation of protein:
- MAPK1, MAPK3 (PMID 23125191)

Antineoplastic Agents results in decreased expression of mRNA:
- DHFR (PMID 20652976)

Antineoplastic Agents results in increased activity of protein:
- TP53 (PMID 22010212)

Antineoplastic Agents results in increased expression of protein alternative form:
- TP63 (PMID 20043870)

Interactions in context:
- ALDH1A3 mRNA results in increased susceptibility to Antineoplastic Agents (PMID 31580832)
- Antineoplastic Agents results in increased expression of and results in increased cleavage of CASP8 protein (PMID 22010212)
- CASP8 protein results in increased susceptibility to Antineoplastic Agents (PMID 22010212)
- [Methotrexate results in increased expression of CASP8 protein] which results in increased susceptibility to Antineoplastic Agents (PMID 22010212)
- MIR155 mRNA results in increased susceptibility to Antineoplastic Agents (PMID 27692344)
- MSMO1 protein results in decreased susceptibility to Antineoplastic Agents (PMID 23125191)
- MVP protein results in decreased susceptibility to Antineoplastic Agents (PMID 11937269)
- Antineoplastic Agents binds to and results in decreased activity of NFE2L2 protein (PMID 31054940)
- [Antineoplastic Agents binds to and results in decreased activity of NFE2L2 protein] inhibits the reaction [Hemin results in increased expression of SESN2 protein] (PMID 31054940)
- NFE2L2 protein affects the susceptibility to Antineoplastic Agents (PMID 20124447)
- NSDHL protein results in decreased susceptibility to Antineoplastic Agents (PMID 23125191)
- TP53 protein promotes the reaction [Methotrexate results in increased susceptibility to Antineoplastic Agents] (PMID 22010212)
- [trichostatin A results in increased expression of and results in increased cleavage of and results in increased activity of TP63 protein alternative form] which affects the susceptibility to Antineoplastic Agents (PMID 20043870)

Effects on cell and tissue processes:
- Antineoplastic Agents results in decreased activation of protein kinase B activity, in Epithelial Cells (PMID 20652976)
- Antineoplastic Agents results in decreased activation of protein kinase B activity, in Skin, Cell Line, Tumor (PMID 23125191)
- Antineoplastic Agents results in increased positive regulation of apoptotic process, in T-Lymphocytes, Cell Line, Tumor (PMID 22010212)
- Antineoplastic Agents results in increased positive regulation of apoptotic process, in B-Lymphocytes, Cell Line, Tumor (PMID 22010212)
- benzyloxycarbonyl-isoleucyl-glutamyl-threonyl-aspartic acid fluoromethyl ketone inhibits the reaction [Antineoplastic Agents results in increased positive regulation of apoptotic process], in T-Lymphocytes, Cell Line, Tumor (PMID 22010212)
- benzyloxycarbonyl-isoleucyl-glutamyl-threonyl-aspartic acid fluoromethyl ketone inhibits the reaction [Antineoplastic Agents results in increased positive regulation of apoptotic process], in B-Lymphocytes, Cell Line, Tumor (PMID 22010212)
- CASP8 protein promotes the reaction [Antineoplastic Agents results in increased positive regulation of apoptotic process], in T-Lymphocytes, Cell Line, Tumor (PMID 22010212)
- CASP8 protein promotes the reaction [Antineoplastic Agents results in increased positive regulation of apoptotic process], in B-Lymphocytes, Cell Line, Tumor (PMID 22010212)
- Methotrexate promotes the reaction [Antineoplastic Agents results in increased positive regulation of apoptotic process], in T-Lymphocytes, Cell Line, Tumor (PMID 22010212)
- TP53 protein promotes the reaction [Methotrexate promotes the reaction [Antineoplastic Agents results in increased positive regulation of apoptotic process]], in T-Lymphocytes, Cell Line, Tumor (PMID 22010212)
- Antineoplastic Agents results in increased positive regulation of cell death, in Skin, Cell Line, Tumor (PMID 23125191)
- MSMO1 protein inhibits the reaction [Antineoplastic Agents results in increased positive regulation of cell death], in Skin, Cell Line, Tumor (PMID 23125191)
- NSDHL protein inhibits the reaction [Antineoplastic Agents results in increased positive regulation of cell death], in Skin, Cell Line, Tumor (PMID 23125191)
- Antineoplastic Agents affects xenobiotic metabolic process, in Adipose Tissue, White (PMID 28288811)
- [Antineoplastic Agents affects xenobiotic metabolic process] which results in increased abundance of Estrogens, Non-Steroidal, in Adipose Tissue, White (PMID 28288811)
- [Antineoplastic Agents affects xenobiotic metabolic process] which results in increased abundance of Hydrocarbons, Halogenated, in Adipose Tissue, White (PMID 28288811)
